Acetoin
KEGG compound C00466
Also called: 2-Acetoin; 3-Hydroxybutan-2-one; 3-Hydroxy-2-butanone; Dimethylketol

## Properties
- Formula: C4H8O2
- Exact mass: 88.0524
- Mol weight: 88.11

## Reactions
- Acetoin + NAD+ <=> Diacetyl + NADH + H+ (R02343)
- (S,S)-Butane-2,3-diol + NAD+ <=> Acetoin + NADH + H+ (R02344)
- Acetoin + D-Ribose 5-phosphate <=> Acetaldehyde + 1-Deoxy-D-altro-heptulose 7-phosphate (R02345, EC 2.2.1.4)
- Acetoin + CoA + NAD+ <=> Acetaldehyde + Acetyl-CoA + NADH + H+ (R09524, EC 2.3.1.190)

## Classification
- Lipids > FA  Fatty acyls > FA12 Oxygenated hydrocarbons

## Comment
- (R)-Acetoin
- (S)-Acetoin

## Cross-references
- CAS: 513-86-0
- PubChem: 3750
- ChEBI: 15688
- LIPIDMAPS: LMFA12000020
- J-GLOBAL: J2.623I
